Protein disulfide
KEGG compound C02582

Properties:
Formula: C7H9N3O3S2R2

Reactions:
Protein dithiol + NAD+ <=> Protein disulfide + NADH + H+ (R03913, EC 1.8.1.8)
Protein dithiol + NADP+ <=> Protein disulfide + NADPH + H+ (R03914, EC 1.8.1.8)
Protein dithiol + Glutathione disulfide <=> Protein disulfide + 2 Glutathione (R03915, EC 1.8.4.2)

Comment:
Generic compound in reaction hierarchy

Cross-references:
PubChem: 5577
